MNXR171021: UDP-alpha-D-glucose:3-O-glucosyl-protopanaxadiol-type ginsenoside 2''-O-glucosyltransferase

Reaction: UDP (MNXM1102128) + H(+) (MNXM1) + (20S)-ginsenoside Rg3 (MNXM725959) = UDP-alpha-D-glucose (MNXM1364019) + (20S)-ginsenoside Rh2 (MNXM18064)
Mass and charge balanced.
Compounds:
- UDP (MNXM1102128; chebi:58223), C9H11N2O12P2, charge -3, SMILES O=C1C=CN([C@@H]2O[C@H](COP(=O)([O-])OP(=O)([O-])[O-])[C@@H](O)[C@H]2O)C(=O)N1
- H(+) (MNXM1; mnx:PROTON), H, charge 1, SMILES [H+]
- (20S)-ginsenoside Rg3 (MNXM725959; chebi:67991), C42H72O13, charge 0, SMILES CC(C)=CCC[C@](C)(O)[C@H]1CC[C@]2(C)[C@@H]1[C@H](O)C[C@@H]1[C@@]3(C)CC[C@H](O[C@@H]4O[C@H](CO)[C@@H](O)[C@H](O)[C@H]4O[C@@H]4O[C@H](CO)[C@@H](O)[C@H](O)[C@H]4O)C(C)(C)[C@@H]3CC[C@]12C
- UDP-alpha-D-glucose (MNXM1364019; chebi:58885), C15H22N2O17P2, charge -2, SMILES O=C1C=CN([C@@H]2O[C@H](COP(=O)([O-])OP(=O)([O-])O[C@H]3O[C@H](CO)[C@@H](O)[C@H](O)[C@H]3O)[C@@H](O)[C@H]2O)C(=O)N1
- (20S)-ginsenoside Rh2 (MNXM18064; chebi:77147), C36H62O8, charge 0, SMILES CC(C)=CCC[C@](C)(O)[C@H]1CC[C@]2(C)[C@@H]1[C@H](O)C[C@@H]1[C@@]3(C)CC[C@H](O[C@@H]4O[C@H](CO)[C@@H](O)[C@H](O)[C@H]4O)C(C)(C)[C@@H]3CC[C@]12C
EC numbers: 2.4.1.365 (protopanaxadiol-type ginsenoside-3-O-glucoside 2''-O-glucosyltransferase)

The same reaction in each source database:
- KEGG R12385 (UDP-alpha-D-glucose:3-O-glucosyl-protopanaxadiol-type ginsenoside 2''-O-glucosyltransferase): UDP-glucose + (20S)-Ginsenoside Rh2 <=> UDP + Ginsenoside Rg3
- MetaCyc RXN-19699: UDP-alpha-D-glucose + (20S)-ginsenoside Rh2 => (20S)-ginsenoside Rg3 + UDP + H+
- Rhea 58000: (20S)-ginsenoside Rh2 + UDP-alpha-D-glucose = (20S)-ginsenoside Rg3 + UDP + H(+)
- ModelSEED rxn45220: UDP-glucose + ginsenoside Rh2 = UDP + 20(S)-ginsenoside Rg3
